Aurachin C
KEGG compound C21330

Properties
- Formula: C25H33NO2
- Exact mass: 379.2511
- Mol weight: 379.53

Reactions
- Aurachin C + NADH + H+ + Oxygen <=> 4-Hydroxy-2-methyl-3-oxo-4-[(2E,6E)-farnesyl]-3,4-dihydroquinoline 1-oxide + NAD+ + H2O (R11382, EC 1.14.13.222)
- Aurachin C + NADPH + H+ + Oxygen <=> 4-Hydroxy-2-methyl-3-oxo-4-[(2E,6E)-farnesyl]-3,4-dihydroquinoline 1-oxide + NADP+ + H2O (R11383, EC 1.14.13.222)
- Aurachin C + NADH + H+ + Oxygen <=> Aurachin C epoxide + NAD+ + H2O (R11384, EC 1.14.13.222)
- Aurachin C + NADPH + H+ + Oxygen <=> Aurachin C epoxide + NADP+ + H2O (R11385, EC 1.14.13.222)
- Aurachin D + NADPH + H+ + Oxygen <=> Aurachin C + NADP+ + H2O (R12051, EC 1.14.13.-)

Pathways
- Biosynthesis of various antibiotics (map00998)
- Metabolic pathways (map01100)
- Biosynthesis of secondary metabolites (map01110)

Modules
- Aurachin biosynthesis, anthranilate => aurachin A (M00848)

Classification
- Secondary metabolites in pathway maps [br08011.html] > Biosynthetic pathways and modules of secondary metabolites

Cross-references
- CAS: 108354-14-9
- PubChem: 319075054
- PDB-CCD: AUK[PDBj]
